arsenate detoxification V

Organisms with evidence: Pseudomonas aeruginosa
Source: MetaCyc
The source copy stores no step order; order and directions below are inferred from shared metabolites.

Reactions in order:
1. D-glyceraldehyde 3-phosphate + arsenate + NAD+ => 1-arsono-3-phospho-D-glycerate + NADH + H+ (EC 1.2.1.107; RXN1YI0-11)
   enzyme: glyceraldehyde-3-phosphate dehydrogenase (arsenate-transferring) [Pseudomonas aeruginosa], encoded by gap3 (A0A071L3D0)
2. 1-arsono-3-phospho-D-glycerate => 1-arsono-3-phospho-D-glycerate [out] (TRANS-RXN1YI0-17)
   enzyme: 1-arseno-3-phosphoglycerate exporter, gene not recorded

Genes (1): gap3

Identifier: PWY1YI0-1
Pathway class: Arsenate Detoxification
Expected taxonomic range: Streptophyta; Chlorophyta; Bacteria
Key reactions: glyceraldehyde-3-phosphate dehydrogenase (arsenate-transferring)
